Curated chemical-gene interactions, Comparative Toxicogenomics Database
Organism: Homo sapiens

The compound results in decreased prenylation of protein:
- HRAS, NRAS (PMID 16156861)

Interactions in context:
- [GGTI 2147 co-treated with the compound] results in decreased prenylation of KRAS protein (PMID 16156861)
- GGTI 2147 promotes the reaction [the compound results in decreased prenylation of NRAS protein] (PMID 16156861)
- the compound inhibits the reaction [SLC22A2 protein results in increased uptake of 4-(4-dimethylaminostyryl)-1-methylpyridinium] (PMID 21599003)

Effects on cell and tissue processes:
- the compound promotes the reaction [Lovastatin results in increased apoptotic process], in B-Lymphocytes, Cell Line, Tumor (PMID 16156861)
- the compound promotes the reaction [GGTI 2147 results in decreased cell population proliferation], in B-Lymphocytes, Cell Line, Tumor (PMID 16156861)
- the compound promotes the reaction [Lovastatin results in decreased cell population proliferation], in B-Lymphocytes, Cell Line, Tumor (PMID 16156861)
- the compound results in decreased cell population proliferation, in B-Lymphocytes, Cell Line, Tumor (PMID 16156861)
- the compound results in decreased cell population proliferation, in Prostate, Cell Line, Tumor (PMID 21299244)
- the compound promotes the reaction [GGTI 2147 results in decreased protein prenylation], in B-Lymphocytes, Cell Line, Tumor (PMID 16156861)

Compound: L 744832 (MeSH C096898)
